Phenylalanine metabolism in Haemonchus contortus
Subsystem of Haecon_GEMv05, a genome-scale metabolic model of Haemonchus contortus. It holds 5 reactions and 2 genes.

reaction | equation | compartment | EC | gene rule | PMID
MAR01616: Phenylalanine Transaminase, Mitochondrial | AKG + phenylalanine <-> glutamate + phenylpyruvate | mitochondria | 2.6.1.58 | V3C99_004410 or V3C99_009466 | -
MAR09936: Formation of Phenyl-Lactate | NAD+ + Phenyllactate <-> H+ + NADH + phenylpyruvate | cytosol | 1.1.1.28 | - | -
MAR09971: Hydroxylation of 3- (3-Hydroxyphenyl)Propionate | H+ + NADPH + O2 + 3-(3-Hydroxy-Phenyl)Propionate -> H2O + NADP+ + 3-(3-Hydroxy-Phenyl)Propionate Hydroxy Derivative | cytosol | 3.1.1.4 | - | 11375750
MAR10443: Glucuronidation of 3- (3-Hydroxyphenyl)Propionate Hydroxy Derivative | UDP-glucuronate + 3-(3-Hydroxy-Phenyl)Propionate Hydroxy Derivative -> H+ + UDP + 3-(3-Hydroxy-Phenyl)Propionate Hydroxy Derivative Glucuronide | cytosol | - | - | 11375750
MAR11295: Phenylacetate Coenzyme A Ligase, Mitochondrial | ATP + CoA + phenylacetate -> AMP + PPi + phenylacetyl-CoA | mitochondria | - | - | -